Automatic matches of the figure's words to Homo sapiens gene names (unchecked): CD80, CD86, PANX1, APC, CD28, CD4

Caption: Positioning Cx43 in the intercellular coupling by channels in the DC-T cell IS. An IS between an APC (particularly a DC) and a T cell that effectively promotes T cell activation contains a large number of signaling molecules and signaling events that converge in order to generate T cell functional responses. These signaling events include the activation signal produced by TCR-pMHC ligation (antigen recognition: signal 1), plus co-stimulatory receptor engagement (signal 2), and a polarization signal yielded by instructive cytokines released by the APC (signal 3). Calcium release activated calcium channels (CRAC), such as Orai; hemichannels such as those formed by Panx1 and Cx43; and Cx43 formed gap junctions (Cx43-GJs), are involved in the Ca2+- and ATP- (via purinergic P2X receptors) mediated signaling amplification required for antigen-dependent T cell activation. Although Ca2+ can diffuse through Cx43 channels, the current consensus is that inositol triphosphate (IP3) is the critical intercellular signal that modulates Ca2+ release from internal cellular stores, like endoplasmic reticulum (ER), and it is responsible for GJ-mediated Ca2+ waves in other cell models. An increase in the levels of IP3 in T cells could be produced by the convergence of those generated by phospholipase C (PLC) activation and those acquired from DC via Cx43 (or other Cx isoform) channel-mediated communication. We called these signaling events ‘intercellular coupling by channels’ and considered them as signal 4 in a DC-T cell IS. In response to TCR and CD28 stimulation, Panx1, purinergic P2X receptors, CRAC, and Cx43 translocate to the IS. ATP released through hemichannels promotes autocrine/paracrine signaling via the P2X receptors and the entry of Ca2+ into T cell. Curved arrows indicate movement of molecules; dotted arrows indicate a signaling pathway; straight arrows connect concepts.
Paper: Connexin-Mediated Signaling at the Immunological Synapse. Andrés Tittarelli, et al. Int J Mol Sci. 2020 May;21(10):3736. PMC7279457, Figure 2
Pathway figure: Positioning Cx43 in the intercellular coupling by channels in the DC-T cell IS
